Organism: Homo sapiens

Regulation collected from pathway and interaction resources:
AR (Androgen receptor) regulates transcription of [this gene product] [HTRIdb; PMID 20610535]
FOXP3 (Forkhead box protein P3) regulates transcription of [this gene product] [HTRIdb; PMID 20554955]

Intercellular roles and location: intracellular, transmembrane

Target: HS3ST3A1
Identifier: Q9Y663
Protein name: Heparan sulfate glucosamine 3-O-sulfotransferase 3A1